Organism: Mycoplasmopsis pulmonis (strain UAB CTIP) (Mycoplasma pulmonis)

Sub-pathway: UDP from UMP (UMPK route)
Step 1 of 1: Uridylate kinase, gene pyrH (MYPU_2200), UniProt Q98QZ0, EC 2.7.4.22
  UMP + ATP = UDP + ADP [RHEA:24400]
  Regulation: Inhibited by UTP.
  Location: Cytoplasm
  Evidence for the pathway: by sequence model

Sub-pathway: CTP from UDP
Step 2 of 2: CTP synthase, gene pyrG (MYPU_6660), UniProt Q98PQ3, EC 6.3.4.2
  UTP + L-glutamine + ATP + H2O = CTP + L-glutamate + ADP + phosphate + 2 H(+) [RHEA:26426]
  L-glutamine + H2O = L-glutamate + NH4(+) [RHEA:15889]
  UTP + NH4(+) + ATP = CTP + ADP + phosphate + 2 H(+) [RHEA:16597]
  Regulation: Allosterically activated by GTP, when glutamine is the substrate; GTP has no effect on the reaction when ammonia is the substrate. The allosteric effector GTP functions by stabilizing the protein conformation that binds the tetrahedral intermediate(s) formed during glutamine hydrolysis. Inhibited by the product CTP, via allosteric rather than competitive inhibition.
  Evidence for the pathway: by sequence model

Pathway: CTP biosynthesis via de novo pathway (pyrimidine metabolism) in Mycoplasmopsis pulmonis (strain UAB CTIP) (Mycoplasma pulmonis).
